RHEA:51868: umbelliferone 6-dimethylallyltransferase

Enzyme classification: EC 2.5.1.139, umbelliferone 6-dimethylallyltransferase
Equation: umbelliferone + dimethylallyl diphosphate = demethylsuberosin + diphosphate
Left side:
- umbelliferone: CHEBI:27510; formula C9H6O3, charge 0; SMILES O=c1ccc2ccc(O)cc2o1
- dimethylallyl diphosphate [prenyl diphosphate(3−)]: CHEBI:57623; formula C5H9O7P2, charge -3; SMILES CC(C)=CCOP(=O)([O-])OP(=O)([O-])[O-]
Right side:
- demethylsuberosin [7-demethylsuberosin]: CHEBI:69042; formula C14H14O3, charge 0; SMILES CC(C)=CCc1cc2ccc(=O)oc2cc1O
- diphosphate [diphosphate(3−)]: CHEBI:33019; formula HO7P2, charge -3; SMILES O=P([O-])([O-])OP(=O)([O-])O
Reaction SMILES (left to right): O=C1/C=C\C2=CC=C(O)C=C2O1.CC(C)=CCOP(=O)([O-])OP(=O)([O-])[O-]>>CC(C)=CCC1=C(O)/C=C2\OC(=O)C=C\C2=C\1.O=P([O-])([O-])OP(=O)([O-])O
Status: approved, chemically balanced.
Cross-references: MetaCyc RXN-8382; KEGG R08996

Enzymes curated in Swiss-Prot (1 proteins, 1 organisms):
- Petroselinum crispum (Parsley) (Petroselinum hortense): PcPT, Umbelliferone 6-dimethylallyltransferase, chloroplastic (W0SKS3; experimental; PMID:24354545)

Literature: PMID:12943761, PMID:1366425, PMID:24354545
